Organism: Homo sapiens
Source: DisGeNet, disease

Members (5):
EHMT2, KL, LEPR, PTGER2, TTC19

Category: Sterility, Reproductive